# L-erythro-4-Hydroxyglutamate
KEGG compound C05947
Also called: erythro-4-Hydroxy-L-glutamate

Properties:
Formula: C5H9NO5
Exact mass: 163.0481
Mol weight: 163.13

Reactions:
L-1-Pyrroline-3-hydroxy-5-carboxylate + NAD+ + 2 H2O <=> L-erythro-4-Hydroxyglutamate + NADH + H+ (R04444, EC 1.2.1.88)
L-1-Pyrroline-3-hydroxy-5-carboxylate + NADP+ + 2 H2O <=> L-erythro-4-Hydroxyglutamate + NADPH + H+ (R04445, EC 1.2.1.88)
L-erythro-4-Hydroxyglutamate + NADH + H+ <=> L-4-Hydroxyglutamate semialdehyde + NAD+ + H2O (R05051, EC 1.2.1.88)
L-erythro-4-Hydroxyglutamate + 2-Oxoglutarate <=> (4R)-4-Hydroxy-2-oxoglutarate + L-Glutamate (R05052, EC 2.6.1.1, 2.6.1.23)
D-Aspartate + (4R)-4-Hydroxy-2-oxoglutarate <=> Oxaloacetate + L-erythro-4-Hydroxyglutamate (R05053, EC 2.6.1.21)

Pathways:
Arginine and proline metabolism (map00330)
Metabolic pathways (map01100)

Cross-references:
PubChem: 8231
ChEBI: 197035 21285 6331
J-GLOBAL: J83.286C
